Pathway figure: Genetic and pharmacological antagonism of NK1 receptor prevents opiate abuse potential
Paper: Genetic and pharmacological antagonism of NK1 receptor prevents opiate abuse potential. Alexander J. Sandweiss, et al. Mol Psychiatry. 2018 Aug;23(8):1745-1755. PMC5680162, F5

Caption: Inhibitory GABAergic neurons (red) maintain tonic control over DA cells (blue) in the VTA of the midbrain, preventing their release of DA in the NAc of the ventral striatum. Opiates such as morphine inhibit GABAergic neurons, thus preventing the release of GABA onto DA neurons. This disinhibition allows DA cells to fire and release their contents into the NAc, which relays positive reinforcement. We hypothesize that GABAergic neurons also maintain inhibitory control over SP cells (green). When morphine inhibits GABAergic neurons, SPergic neurons fire and release their contents onto DA cells, acting as a “driver” of DA function.
